Beta-ureidopropionase (UPB1, UniProt Q9UBR1)

Organism: Homo sapiens
Cofactors: Zinc (II) ion
EC: 3.5.1.6

Reactions catalysed
Ureidopropionic acid + Water <=> β-Alanine + Carbon dioxide + Ammonia
Ureidoisobutyric acid + Water => 3-Aminoisobutanoic acid + Carbon dioxide + Ammonia
Ureidopropionic acid + Water => β-Alanine + Ammonia + Carbon dioxide
Ureidoisobutyric acid + Water => Ureidoisobutyric acid + Ammonia + Carbon dioxide
α-Fluoro-β-ureidopropionic acid + Water => α-Fluoro-β-alanine + Carbon dioxide + Ammonia

Function
Converts N-carbamyl-beta-aminoisobutyric acid and N-carbamyl-beta-alanine to, respectively, beta-aminoisobutyric acid and beta-alanine, ammonia and carbon dioxide.